Bcl2-associated agonist of cell death (BCL2 associated agonist of cell death, BAD, UniProt F1MUT9)

Organism: not recorded

Reactions it takes part in
Bcl2-associated agonist of cell death => Bcl2-associated agonist of cell death + Phosphate; catalysed by Ribosomal protein S6 kinase alpha-1

Regulation
Akt inhibits (-) Bcl2-associated agonist of cell death
Bcl2-associated agonist of cell death inhibits (-) Bcl-2-like protein 1